Drug: Taranabant (USAN/INN)
KEGG drug D09009

## Properties
Formula: C27H25ClF3N3O2
Exact mass: 515.1587
Mol weight: 515.95

## Efficacy
Antiobesity, Cannabinoid receptor inverse agonist

## Targets
CNR1

## Pathways of the targets
Neuroactive ligand-receptor interaction (hsa04080)

## Class
Gastrointestinal agent
DG01705  Anoretic
DG01754  Cannabinoid receptor inverse agonist

## Classification
Drug groups > Gastrointestinal agent > DG01705  Anoretic > DG01754  Cannabinoid receptor inverse agonist
Target-based classification of drugs > G Protein-coupled receptors > Rhodopsin family > Cannabinoid > CNR1

## Comment
Treatment of obesity

## Cross-references
CAS: 701977-09-5
PubChem: 96025692
ChEBI: 177607
PDB-CCD: 7DY[PDBj]
LigandBox: D09009
